n-hexanal
Uraba lugens, Comparative Toxicogenomics Database, MeSH C010463

Effects on cell and tissue processes:
- [n-hexanal analog results in increased sensory perception of chemical stimulus] which results in increased positive regulation of neuronal action potential, in Sensilla, Olfactory Receptor Neurons (PMID 25937382)
- [n-hexanal results in increased sensory perception of chemical stimulus] which results in increased positive regulation of neuronal action potential, in Sensilla, Olfactory Receptor Neurons (PMID 25937382)
- n-hexanal analog results in increased sensory perception of chemical stimulus, in Sensilla, Olfactory Receptor Neurons (PMID 25937382)
- n-hexanal results in increased sensory perception of chemical stimulus, in Sensilla, Olfactory Receptor Neurons (PMID 25937382)
